Relations of Homo sapiens CCDC169 in Comparative Toxicogenomics Database, through Pathway Commons
Gene-to-gene relations here were derived automatically, often by joining two papers through a shared chemical. They need not mean that one gene acts on the other.

CCDC169 has its expression controlled by NOG [PMID 27188386].
CCDC169 has its state changed by AQP7 [PMID 11972053, 32406909]; AQP9 [PMID 11972053, 19341753, 32406909]; AS3MT [PMID 28537708, 32406909]; CTSL [PMID 23968587, 32406909]; GSTO1 [PMID 16930657, 32406909]; PNP [PMID 12928150, 19248796, 32406909]; SLCO1B1 [PMID 16479312, 32406909].
CCDC169 is affected by 4,4'-sulfonyldiphenol [PMID 30616060]; Aflatoxin B2 alpha [PMID 30157460]; all-trans-retinoic acid [PMID 33167477]; arsenite(3-) [PMID 32406909]; benzo[a]pyrene [PMID 27901495]; dorsomorphin [PMID 27188386]; methylmercury chloride [PMID 23179753, 26272509, 27188386, 28001369]; nickel sulfate [PMID 22714537]; propanal [PMID 26079696]; rotenone [PMID 29955902]; sunitinib [PMID 31533062]; valproic acid [PMID 24383497, 28001369].
CCDC169 is in a complex with G3BP1.